Category: Cytokinetic bridge;Cytosol;Primary cilium
Organism: Homo sapiens
Source: HPA subcellular, additional location

Members (2):
1. ACTR1A, ACTR1B